Defective F8 sulfation at Y1699

Organism: Homo sapiens
Source: Reactome R-HSA-9674519

Part of: Defective factor VIII causes hemophilia A

Hemophilia A (HA) is a bleeding disorder caused by lack of or a defective factor VIII (FVIII) protein and results from defects in the F8 gene (Peyvandi F et al. 2016).
In healthy individuals, FVIII is synthesized as a large glycoprotein of 2351 amino acids with a discrete domain structure: A1-A2-B-A3-C1-C2 (Wood WI et al. 1984; Vehar GA et al. 1984; Toole JJ et al. 1984). Upon synthesis, FVIII is translocated into the lumen of the endoplasmic reticulum (ER), where it undergoes extensive processing including cleavage of a signal peptide and N-linked glycosylation at asparagine residues (Kaufman RJ et al. 1988, 1997; Kaufman RJ 1998). In the ER lumen of mammalian cells FVIII interacts with the protein chaperones calnexin (CNX), calreticulin (CRT), and immunoglobulin-binding protein (BiP or GRP78) that facilitate proper folding of proteins prior to trafficking to the Golgi compartment (Marquette KA et al. 1995; Swaroop M et al. 1997; Pipe SW et al. 1998; Kaufman RJ et al. 1997; Kaufman RJ 1998). Trafficking from the ER to the Golgi compartment is facilitated by LMAN1 and multiple combined factor deficiency 2 (MCFD2) cargo receptor complex (Zhang B et al. 2005; Zheng, C et al. 2010, 2013). Within the Golgi apparatus, FVIII is subject to further processing, including modification of the N-linked oligosaccharides to complex-type structures, O-linked glycosylation, and sulfation of specific Tyr-residues (Kaufman RJ 1998). Upon secretion from the cell, FVIII is cleaved at two sites in the B-domain to form a heterodimer consisting of the heavy chain containing the A1-A2-B domains in a metal ion-dependent complex with the light chain consisting of the A3-C1-C2 domains (Kaufman RJ et al. 1997; Kaufman RJ 1998).
The Reactome event describes defects within the secretory pathway due to mutations in the F8 gene that can impair FVIII synthesis, folding, intracellular processing and transport which result in a lack or reduced levels of the plasma FVIII protein. The module includes also an event of defective post-translational tyrosine sulfonation of FVIII in the Golgi apparatus that is required for the optimal interaction between the secreted FVIII and the von Willebrand factor (VWF).
Evidence (PubMed): 3129422, 9525969, 6438528, 6438527, 15886209, 20817851, 9607108, 1898735, 9305856, 6438526, 9657426, 26897598, 7730335, 23709226

Steps:

(1) F8 variant is not sulfonated at Y1699
Post-translational cellular processing of the factor VIII (FVIII or F8) precursor enables O-sulfation of tyrosine residues (Pittman DD et al. 1992; Michnick DA et al. 1994). Biochemical and structural studies demonstrated that human FVIII contains six potential tyrosine sulfation sites on the FVIII molecule, ie, four on the heavy chain (at amino acid residues 365, 737, 738, and 742) and two in the a3 subdomain of the light chain (residues 1683 and 1699) (Pittman DD et al. 1992; Michnick DA et al. 1994; Severs JC et al. 1999; Schmidbauer S et al. 2015). Site-directed mutagenesis of individual or multiple tyrosine residues showed that all the six sulfation sites are required to modulate FVIII activity (Pittman DD et al. 1992; Michnick DA et al. 1994). Further, mutagenesis of Tyr1699 to Phe (Y1699F) demonstrated that sulfation at that residue was required for high affinity interaction of FVIII with von Willebrand factor (vWF) (Leyte A et al. 1991). In the absence of tyrosine sulfation at 1699 in FVIII, the affinity for vWF was reduced by 5-fold (Leyte A et al. 1991). Nuclear magnetic resonance (NMR) spectrum studies of the complex between FVIII and vWF showed significantly larger residue-specific chemical shift changes when Y1699 was sulfated further highlighting the importance of FVIII sulfation at Y1699 for the binding affinity to vWF (Dagil L et al. 2019). The significance of the sulfation of FVIII at Y1699 in vivo is made evident by the presence of a Y1699F mutation that causes a moderate hemophilia A, likely due to reduced interaction with vWF and decreased plasma half-life (Higuchi M et al. 1990; van den Biggelaar M et al. 2011). The Reactome event describes defective O-sulfation of FVIII precursor due to mutation at Y1699.
Failed reaction: it does not take place, and no products form. Normal inputs: F8 Y1699F(20-2351) + 2 PAPS
Takes place in: Golgi lumen
Defective catalyst: TPST1,2 [Golgi membrane], lacking its normal protein-tyrosine sulfotransferase activity (EC 2.8.2.20)
Where:
  PAPS = 3'-phosphonato-5'-adenylyl sulfate(4-)
  TPST1,2 = any of TPST1, TPST2
Evidence (PubMed): 31349985, 1898735, 26037285, 19336741, 8051097, 10368977, 1908096, 1554716

Participating genes (3): F8, TPST1, TPST2